Organism: Mus musculus

Ligands in cell-cell communication lists:
- Dchs1 (Protocadherin-16): listed by Baccin 2020, ConnectomeDB2025, OmniPath ligrecextra; most lists have ligand and receptor the other way round; inferred from the human pair; membrane ligand; curators' verdict: not expressed; PMID 28826487, 36797229

Receptor: Fat4
Protein name: Protocadherin Fat 4